Pathway: protoporphyrin-IX biosynthesis
Organism: Marinobacter nauticus (strain ATCC 700491 / DSM 11845 / VT8) (Marinobacter aquaeolei)

Class: Porphyrin-containing compound metabolism

Sub-pathway: 5-aminolevulinate from L-glutamyl-tRNA(Glu)
Step 1 of 2: Glutamyl-tRNA reductase, gene hemA (Maqu_2361), UniProt A1U368, EC 1.2.1.70
  (S)-4-amino-5-oxopentanoate + tRNA(Glu) + NADP(+) = L-glutamyl-tRNA(Glu) + NADPH + H(+) [RHEA:12344]
  Function: Catalyzes the NADPH-dependent reduction of glutamyl-tRNA(Glu) to glutamate 1-semialdehyde (GSA).
  Evidence for the pathway: by sequence model
Step 2 of 2: Glutamate-1-semialdehyde 2,1-aminomutase, gene hemL (Maqu_0686), UniProt A1TYG5, EC 5.4.3.8
  (S)-4-amino-5-oxopentanoate = 5-aminolevulinate [RHEA:14265]
  Cofactors: pyridoxal 5'-phosphate
  Location: Cytoplasm
  Evidence for the pathway: by sequence model

Sub-pathway: coproporphyrinogen-III from 5-aminolevulinate
Step 2 of 4: Porphobilinogen deaminase, gene hemC (Maqu_0487), UniProt A1TXW9, EC 2.5.1.61
  4 porphobilinogen + H2O = hydroxymethylbilane + 4 NH4(+) [RHEA:13185]
  Cofactors: dipyrromethane
  Function: Tetrapolymerization of the monopyrrole PBG into the hydroxymethylbilane pre-uroporphyrinogen in several discrete steps.
  Evidence for the pathway: by sequence model
Step 4 of 4: Uroporphyrinogen decarboxylase, gene hemE (Maqu_0836), UniProt A1TYW3, EC 4.1.1.37
  uroporphyrinogen III + 4 H(+) = coproporphyrinogen III + 4 CO2 [RHEA:19865]
  Location: Cytoplasm
  Function: Catalyzes the decarboxylation of four acetate groups of uroporphyrinogen-III to yield coproporphyrinogen-III.
  Evidence for the pathway: by sequence model
